Reaction class: S0-S1a:*-S2a:*-*
KEGG reaction class RC03155 (atom-type changes at the reaction centre, the different atoms and the matched atoms)

[Substrate-product pairs]
Hydrogen sulfide / Polysulfide

[Reactions]
n Hydrogen sulfide + n Quinone <=> Polysulfide + n Hydroquinone (R10152)

[Pathways]
Sulfur metabolism (rn00920)
Microbial metabolism in diverse environments (rn01120)

[Orthologs]
sulfide:quinone oxidoreductase [EC:1.8.5.4] (K17218)
